ZBTB18 (zinc finger and BTB domain containing 18)
Homo sapiens, CollecTRI2

Regulator class: DNA-binding transcription factor
Content: signed links from curated resources and from text mining of abstracts (ExTRI2); counts in brackets are statements of an increase or a decrease

Activated targets (10):
- AANAT (aralkylamine N-acetyltransferase): ExTRI2; PMID 37183291
- ASMT (acetylserotonin O-methyltransferase): ExTRI2; PMID 37183291
- BMAL1 (basic helix-loop-helix ARNT like 1): ExTRI2; PMID 37183291
- CDKN1B (cyclin dependent kinase inhibitor 1B): ExTRI2; PMID 20103640
- CLOCK (clock circadian regulator): ExTRI2; PMID 37183291
- EGLN3 (egl-9 family hypoxia inducible factor 3): ExTRI2; PMID 37701531
- MAP2 (microtubule associated protein 2): ExTRI2, GEREDB (2 up, 0 down); PMID 20103640
- RBFOX3 (RNA binding fox-1 homolog 3): ExTRI2; PMID 20103640
- SERGEF (secretion regulating guanine nucleotide exchange factor): ExTRI2; PMID 37183291
- UCP1 (uncoupling protein 1): ExTRI2 (4 up, 0 down); PMID 30677742

Repressed targets (15):
- ID2 (inhibitor of DNA binding 2): ExTRI2, NTNU Curated (0 up, 3 down); PMID 22234186, 20059953
- NEUROD1 (neuronal differentiation 1): ExTRI2; PMID 22095278
- ID1 (inhibitor of DNA binding 1): ExTRI2, NTNU Curated (0 up, 4 down); PMID 22234186, 29501651
- ID3 (inhibitor of DNA binding 3): ExTRI2, NTNU Curated (0 up, 3 down); PMID 22234186, 20059953
- RELN (reelin): ExTRI2, Pavlidis2021; PMID 30392794
- CR2 (complement C3d receptor 2): ExTRI2 (0 up, 2 down); PMID 25817480
- MYRF (myelin regulatory factor): ExTRI2; PMID 20059953
- ROBO1 (roundabout guidance receptor 1): ExTRI2, Pavlidis2021; PMID 30392794
- PAX6 (paired box 6): ExTRI2; PMID 22095278
- NEUROG2 (neurogenin 2): ExTRI2, Pavlidis2021 (0 up, 7 down); PMID 23395638, 22095278, 29501651
- RND2 (Rho family GTPase 2): ExTRI2 (0 up, 7 down); PMID 24084125, 29501651, 28506232
- ID4 (inhibitor of DNA binding 4): ExTRI2, NTNU Curated (0 up, 4 down); PMID 22234186, 29501651
- SLIT3 (slit guidance ligand 3): ExTRI2, Pavlidis2021; PMID 30392794
- HIF1A (hypoxia inducible factor 1 subunit alpha): ExTRI2; PMID 37701531
- KDM1A (lysine demethylase 1A): ExTRI2; PMID 36414381

Targets with no sign in the literature, given a negative sign by the database's default rules (2):
- MIR206 (microRNA 206): ExTRI2; PMID 22541669
- TGFBR2 (transforming growth factor beta receptor 2): ExTRI2; PMID 36608120
